Candidate Homo sapiens genes, from OCR of the figure and alias matching: MDM2, ESR2, NOS1, PTK2, FLT1, MAPK14, NOS2, JAK2, NOS3, ESR1, HTR2C, EGFR, AR, DRD1, ALDH2, JAK3, CTSD, MAOB, BCL2, KRT19, POR, TH

Caption: Drug-target-pathway-disease network diagrams and distribution of core targets in the main pathways. a Drug-target-pathway-disease network diagram for the effect of propofol against FSD. b Diagrams of the estrogen signaling pathway, highlighting the target that is common to both propofol and FSD, represented in red color
Paper: Integration of epidemiological surveys, network pharmacology, and molecular docking simulation to explore the potential key targets of propofol-induced euphoria. Linhong Wang, et al. Naunyn Schmiedebergs Arch Pharmacol. 2025 Dec 11;399(5). PMC13053373, F4
Pathway figure: Drug-target-pathway-disease network diagrams and distribution of core targets in the main pathways
